Ortholog: exocyst complex component 4
KEGG ortholog K06111
Symbol: EXOC4, SEC8

Pathways:
  Salmonella infection (map05132)

Functional classification:
  KEGG Orthology (KO) > Brite Hierarchies > Protein families: genetic information processing > Membrane trafficking
  Membrane trafficking > Exocytosis > Tethering complex > Exocyst complex

Genes in model organisms:
  Homo sapiens (human): EXOC4
  Mus musculus (house mouse): Exoc4
  Drosophila melanogaster (fruit fly): Sec8
  Caenorhabditis elegans (nematode): sec-8
  Saccharomyces cerevisiae (budding yeast): SEC8
  Arabidopsis thaliana (thale cress): SEC8
  Rattus norvegicus (rat): Exoc4
  Danio rerio (zebrafish): exoc4
  Schizosaccharomyces pombe (fission yeast): sec8
  Oryza sativa japonica (Japanese rice): 4345249

Cross-references:
  TC: 1.F.2.1

References:
  Wang H et al. The multiprotein exocyst complex is essential for cell separation in Schizosaccharomyces pombe. Mol Biol Cell 13:515-29 (2002) doi:10.1091/mbc.01-11-0542
